Pathway figure: Wnt signaling pathway regulates deiodinases
Paper: Wnt Signaling in Thyroid Homeostasis and Carcinogenesis. Kim A. Ely, et al. Genes (Basel). 2018 Apr;9(4):204. PMC5924546, F3
Candidate Homo sapiens genes, from OCR of the figure and alias matching: LRP5, LRP6, CTNNB1

Caption: Wnt signaling pathway regulates deiodinases. Wnt ligand binds to the receptor, Frizzled (FZD), and the co-receptor, lipoprotein receptor-related protein 5 or 6 (Lpr5/6). Disheveled (Dvl) is then recruited, leading to phosphorylation of Lrp5/6 by casein kinase 1 (CK1) and glycogen-synthase kinase 3β (GSK-3β). Axin then binds, allowing for β-catenin to accumulate and translocate to the nucleus to activate transcription of D3. D3 levels then increase and lead to inactivation of T4 to reverse triiodothyronine (rT3) and T3 to T2.
